Biosynthetic pathways for pyrimidine and purine nucleotides, relevant inhibitors and oncogenic regulators
Nucleotide metabolism: a pan-cancer metabolic dependency. Nicholas J. Mullen, et al. Nat Rev Cancer. 2023 Mar 27 :1-20. PMC10041518, F1

The biosynthetic pathways leading to pyrimidine (part a) and purine (part b) nucleotides are shown. For both pyrimidines and purines, de novo synthesis entails a complex series of steps that transform amino acids and phosphoribosyl pyrophosphate (PRPP) into uridine monophosphate (UMP) or inosine monophosphate (IMP), respectively; salvage pathways recycle nucleosides and nucleobases to form nucleoside monophosphates (NMPs) or deoxy NMPs in a single step using ATP or PRPP, respectively. The de novo synthesis pathways are shown by red arrows and enzymes, and nucleotide salvage pathways are shown by blue arrows and enzymes. Inhibitors of these pathways are shown in purple boxes. Selected oncogenic regulators that influence these pathways are shown in yellow. In addition to the oncogenic regulators shown, the pentose phosphate pathway (PPP) can also be upregulated by the oncogenic factors hypoxia-inducible factor 1α (HIF1α), mucin 1 (MUC1), MYC and SREBP1. Dashed inhibitory arrows in part b indicate that the inhibitors pemetrexed (Pem) and methotrexate (MTX) inhibit GART and ATIC indirectly by disruption of the folic acid cycle. 5,10-MTHF, 5,10-methylenetetrahydrofolate; 5-FU, 5-fluorouracil; ADA, adenosine deaminase; ADSL, adenylosuccinate lyase; ADSS, adenylosuccinate synthetase; AICAR, 5-aminoimidazole-4-carboxamide-1-β-d-ribofuranoside; AMPD, AMP deaminase; APRT, adenine phosphoribosyltransferase; BQ, brequinar; CAD, carbamoyl phosphate synthetase II, aspartate transcarbamoylase and dihydroorotase; CDA, cytidine deaminase; CMP, cytidine monophosphate; CTP, cytidine triphosphate; dA, deoxyadenosine; dC, deoxycytidine; dCDP, deoxycytidine phosphate; DCK, deoxycytidine kinase; dCMP, deoxycytidine monophosphate; DCTD, deoxycytidylate deaminase; dCTP, deoxycytidine triphosphate; DHF, dihydrofolate; DHFR, DHF reductase; DHO, dihydroorotate; DHODH, DHO dehydrogenase; dT, thymidine; dTTP, deoxythymidine triphosphate; dU, deoxyuridine; dUMP, deoxyuridine monophosphate; FGAR, phosphoribosyl-N-formylglycineamide; FAICAR, 5-formamidoimidazole-4-carboxamide ribotide; GAR, glycineamide ribonucleotide; GMPS, GMP synthase; GOF-mut-p53, gain-of-function mutant p53; HGPRT, hypoxanthine–guanine phosphoribosyltransferase; HU, hydroxyurea; IMPDH1/2, IMP dehydrogenases 1 and 2; Lef, leflunomide; MAPK, mitogen-activated protein kinase; MPA, mycophenolic acid; mTOR, mammalian target of rapamycin; PNP, purine nucleoside phosphorylase; RNR, ribonucleotide reductase; THF, tetrahydrofolate; TK1/2, thymidine kinases 1 and 2; TS, thymidylate synthase; UCK1/2, uridine–cytidine kinases 1 and 2; UDP, uridine diphosphate; UMPS, UMP synthase; UTP, uridine triphosphate; XMP, xanthine monophosphate.

Possible Homo sapiens genes, matched automatically to the figure's text: ATR, DCK, CAD, DHODH, GART, PNP, CDA, UMPS, ATM, DHFR, UCK1, UCK2, DCTD, TK2, GMPS, IMPDH2, IMPDH1, ADA, ADSL
